cadmium induces dna synthesis and proliferation in macrophages

Organism: Homo sapiens
Source: BioCarta (as imported by the Pathway Interaction Database) cdmacpathway

Outcomes:
- cell proliferation: positive regulators: ERK1 (MAPK3) {active}
- cell proliferation: inhibitors (-): PD98059
- cell proliferation: positive regulators: ERK2 (MAPK1) {active}
- cell proliferation: positive regulators: NF-kappa-B {form 2}
- cell proliferation: inhibitors (-): SB203580

Steps (the source gives no order; links and order are inferred where one step's product is used by another):

Step 1. Complex assembly
Equation: Cd binding protein + cd2+ [extracellular region] => Cd/Cd binding protein
Where:
  Cd/Cd binding protein = complex of cd2+, Cd binding protein
Leads to: step 2

Step 2.
Equation: phosphatidylinositol phospholipase c, pi-plc (PLCB1) => phosphatidylinositol phospholipase c, pi-plc (PLCB1) {active}
Catalysed by: Cd/Cd binding protein
Leads to: step 3

Step 3.
Equation: PIP2 => IP3 + DAG
Catalysed by: phosphatidylinositol phospholipase c, pi-plc (PLCB1) {active}
Inhibitors (-): U73122
Leads to: step 7, step 4

Step 4. Transport
Equation: calcium [endoplasmic reticulum] => calcium [cytoplasm]
Catalysed by: IP3
Inhibitors (-): Xestospongin C
Leads to: step 7, cell proliferation

Step 5. Transport
Equation: cd2+ [extracellular region] => cd2+ [cytoplasm]
Inhibitors (-): nifedipine (jp14/usp)
Leads to: step 6

Step 6. Transport
Equation: calcium [endoplasmic reticulum] => calcium [cytoplasm]
Catalysed by: cd2+ [cytoplasm]
Leads to: step 7, cell proliferation

Step 7.
Equation: PKC => PKC {active}
Catalysed by: DAG | calcium [cytoplasm]
Inhibitors (-): Chelerythrin
Where:
  PKC = any of PKC-alpha (PRKCA), PKC-beta (PRKCB)
  PKC {active} = any of PKC-alpha (PRKCA), PKC-beta (PRKCB)
Leads to: step 8, step 12

Step 8.
Equation: RAS (HRAS) + gtp => RAS (HRAS) {active} + guanosine diphosphate
Catalysed by: PKC {active}
Inhibitors (-): manumycin a
Leads to: step 9

Step 9.
Equation: RAF1 => RAF1 {active}
Catalysed by: RAS (HRAS) {active}
Leads to: step 10

Step 10.
Equation: MEK2 (MAP2K2) + MEK1 (MAP2K1) => MEK1 (MAP2K1) {active} + MEK2 (MAP2K2) {active}
Catalysed by: RAF1 {active}
Leads to: step 11

Step 11.
Equation: ERK1 (MAPK3) + ERK2 (MAPK1) => ERK1 (MAPK3) {active} + ERK2 (MAPK1) {active}
Compartment: cytoplasm
Catalysed by: MEK2 (MAP2K2) {active} | MEK1 (MAP2K1) {active}
Inhibitors (-): U0126
Leads to: cell proliferation

Step 12.
Equation: p50/RELA/I-kappa-B-alpha => I-kappa-B-alpha/RELA/p50/ubiquitin
Catalysed by: PKC {active}
Where:
  p50/RELA/I-kappa-B-alpha = complex of RELA, p50, I-kappa-B-alpha (NFKBIA) {active}
  I-kappa-B-alpha/RELA/p50/ubiquitin = complex of RELA, ubiquitin, I-kappa-B-alpha (NFKBIA) {active}, p50

Step 13. Transport
Equation: NF-kappa-B {form 2} [cytoplasm] => NF-kappa-B {form 2} [nucleus]
Inhibitors (-): BAY 11-7082 | (13e)-(15s)-15-hydroxy-9-oxoprosta-10,13-dienoate
Where:
  NF-kappa-B {form 2} = complex of p50, RELA
Leads to: step 16, step 17, step 18, step 14, step 15, cell proliferation

Step 14. Gene expression
Product: c-MYC
Positive regulators: NF-kappa-B {form 2} [nucleus]
Leads to: cell proliferation

Step 15. Gene expression
Product: c-FOS
Positive regulators: NF-kappa-B {form 2} [nucleus]
Leads to: cell proliferation

Step 16. Gene expression
Product: c-JUN
Positive regulators: NF-kappa-B {form 2} [nucleus]

Step 17. Gene expression
Product: Erg-1 (CUZD1)
Positive regulators: NF-kappa-B {form 2} [nucleus]

Step 18. Gene expression
Product: TNF-alpha
Positive regulators: NF-kappa-B {form 2} [nucleus]

Participating genes (16): CUZD1, FOS, HRAS, JUN, MAP2K1, MAP2K2, MAPK1, MAPK3, MYC, NFKBIA, PLCB1, PRKCA, PRKCB, RAF1, RELA, TNF